MLLT1 (MLLT1 super elongation complex subunit)
Homo sapiens, PhosphoSitePlus regulatory sites

Protein type: Oncoprotein; Transcription regulation
UniProt: Q03111

Modified sites with a known effect (3):
- S394 phosphorylation: SDSDFEPsQNHSQGP | function: molecular association, regulation | process: transcription, inhibited | protein binding: BMI1 (induced) | PMID 25921070
- S398 phosphorylation: FEPSQNHsQGPLRSM | function: molecular association, regulation | process: transcription, inhibited | protein binding: BMI1 (induced) | PMID 25921070
- K469 acetylation: KPPPPNSkVSGRRSP | process: cell growth, induced | note: Sirt2 deletion AML cells showed significantly increased proliferation | PMID 35108652
